Quercetin (part 4 of 7)
Mus musculus, Comparative Toxicogenomics Database, MeSH D011794

- [Quercetin co-treated with Lipopolysaccharides] results in decreased expression of ORM2 mRNA (PMID 38823456)
- Quercetin inhibits the reaction [Hydrogen Peroxide results in increased cleavage of PARP1 protein] (PMID 15876423)
- Quercetin inhibits the reaction [[Dietary Fats co-treated with Dietary Sucrose] results in decreased expression of PCK1 mRNA] (PMID 21462320)
- Quercetin inhibits the reaction [[Methionine deficiency co-treated with Choline deficiency] results in increased expression of PDGFB mRNA] (PMID 22915297)
- [Resveratrol co-treated with Quercetin co-treated with Phytic Acid] results in increased expression of PDK4 mRNA (PMID 18657603)
- Quercetin inhibits the reaction [Hydrogen Peroxide results in increased phosphorylation of PDPK1 protein] (PMID 27494022)
- Quercetin inhibits the reaction [Lipopolysaccharides results in increased phosphorylation of PDPK1 protein] (PMID 23735482)
- Quercetin inhibits the reaction [Lipopolysaccharides results in decreased expression of PHKA2 mRNA] (PMID 22185406)
- Quercetin inhibits the reaction [Diethylnitrosamine results in increased expression of PIK3R1 protein modified form] (PMID 34726822)
- Quercetin inhibits the reaction [Dietary Fats results in decreased expression of PLIN1 mRNA] (PMID 24025686)
- Quercetin inhibits the reaction [[Methionine deficiency co-treated with Choline deficiency] results in increased expression of PLOD3 mRNA] (PMID 22915297)
- Quercetin inhibits the reaction [Dietary Fats results in decreased expression of PNPLA2 mRNA] (PMID 24025686)
- Quercetin analog inhibits the reaction [POMC protein modified form results in increased abundance of Cyclic AMP] (PMID 26586997)
- Quercetin analog inhibits the reaction [[POMC protein modified form results in increased activity of TYR protein] which results in increased chemical synthesis of dopachrome] (PMID 26586997)
- Quercetin analog inhibits the reaction [POMC protein modified form results in increased chemical synthesis of Melanins] (PMID 26586997)
- Quercetin analog inhibits the reaction [POMC protein modified form results in increased expression of and results in increased activity of TYR protein] (PMID 26586997)
- Quercetin analog inhibits the reaction [POMC protein modified form results in increased expression of TYRP1 protein] (PMID 26586997)
- Quercetin inhibits the reaction [POMC protein results in increased expression of and results in increased activity of TYR protein] (PMID 21290442)
- Quercetin inhibits the reaction [POMC protein results in increased phosphorylation of PRKAR2A protein] (PMID 21290442)
- Quercetin inhibits the reaction [Dietary Fats results in decreased expression of PON1 mRNA] (PMID 22447684)
- Quercetin inhibits the reaction [Dietary Fats results in decreased expression of PON1 protein] (PMID 22447684)
- [Quercetin co-treated with Dietary Fats] affects the expression of POR mRNA (PMID 23359794)
- Quercetin inhibits the reaction [[Dietary Fats co-treated with Dietary Sucrose] results in decreased expression of PPARA mRNA] (PMID 21462320)
- Quercetin inhibits the reaction [Dietary Fats results in decreased expression of PPARA mRNA] (PMID 22447684)
- Quercetin inhibits the reaction [[Methionine deficiency co-treated with Choline deficiency] results in decreased expression of PPARA mRNA] (PMID 25712622)
- Quercetin promotes the reaction [Glutathione results in increased expression of PPARA mRNA] (PMID 25204422)
- Quercetin binds to and results in increased activity of PPARG protein (PMID 18262572)
- Quercetin inhibits the reaction [[Dietary Fats co-treated with Dietary Sucrose] results in increased expression of PPARG mRNA] (PMID 21462320)
- Quercetin inhibits the reaction [Dietary Fats results in increased expression of PPARG mRNA] (PMID 22447684, 24025686)
- Quercetin inhibits the reaction [Rosiglitazone binds to and results in increased activity of PPARG protein] (PMID 18262572)
- Quercetin affects the reaction [Catechin affects the expression of PPARGC1A mRNA] (PMID 26363153)
- Quercetin inhibits the reaction [Dietary Fats results in decreased expression of PPARGC1A mRNA] (PMID 24586721)
- [Resveratrol co-treated with Quercetin co-treated with Phytic Acid] results in increased expression of PPARGC1A mRNA (PMID 18657603)
- Quercetin inhibits the reaction [Carbon Tetrachloride results in decreased expression of PRDX1 mRNA] (PMID 25471833)
- Quercetin inhibits the reaction [Carbon Tetrachloride results in decreased expression of PRDX2 mRNA] (PMID 25471833)
- Quercetin inhibits the reaction [Carbon Tetrachloride results in decreased expression of PRDX3 mRNA] (PMID 25471833)
- Quercetin inhibits the reaction [Carbon Tetrachloride results in decreased expression of PRDX5 mRNA] (PMID 25471833)
- Quercetin inhibits the reaction [Carbon Tetrachloride results in decreased expression of PRDX6 mRNA] (PMID 25471833)
- dorsomorphin inhibits the reaction [Quercetin inhibits the reaction [Lipopolysaccharides results in decreased phosphorylation of PRKAA1 protein]] (PMID 24465016)
- dorsomorphin inhibits the reaction [Quercetin results in increased phosphorylation of PRKAA1 mRNA] (PMID 24465016)
- Quercetin inhibits the reaction [Dietary Fats results in decreased phosphorylation of PRKAA1 protein] (PMID 24465016)
- Quercetin inhibits the reaction [Lipopolysaccharides results in decreased phosphorylation of PRKAA1 protein] (PMID 24465016)
- Doxorubicin inhibits the reaction [Quercetin results in decreased expression of PRKCA protein] (PMID 15538571)
- [Quercetin co-treated with Hydrogen Peroxide] results in decreased expression of PRKCA protein (PMID 27494022)
- Tetradecanoylphorbol Acetate promotes the reaction [Quercetin affects the localization of PRKCD protein] (PMID 15538571)
- Quercetin inhibits the reaction [Lipopolysaccharides results in decreased expression of PTBP2 mRNA] (PMID 22185406)
- Quercetin inhibits the reaction [Diethylnitrosamine results in decreased expression of PTEN protein] (PMID 34726822)
- Quercetin inhibits the reaction [Hydrogen Peroxide results in decreased expression of PTEN protein] (PMID 27494022)
- [Quercetin co-treated with Lipopolysaccharides] results in increased expression of PTGIS mRNA (PMID 38823456)
- Quercetin analog inhibits the reaction [Indomethacin results in decreased expression of PTGS2 mRNA] (PMID 38447874)
- [Quercetin co-treated with Lipopolysaccharides] results in decreased expression of PTGS2 mRNA (PMID 38823456)
- Quercetin inhibits the reaction [Carbon Tetrachloride results in increased expression of PTGS2 protein] (PMID 22902988, 26218279)
- Quercetin inhibits the reaction [Indomethacin results in decreased expression of PTGS2 mRNA] (PMID 38447874)
- Quercetin inhibits the reaction [lipopolysaccharide, E coli O55-B5 results in increased expression of PTGS2 protein] (PMID 27257013)
- Quercetin inhibits the reaction [lipopolysaccharide, Escherichia coli O111 B4 results in increased expression of PTGS2 mRNA] (PMID 19352036)
- Quercetin inhibits the reaction [lipopolysaccharide, Escherichia coli O111 B4 results in increased expression of PTGS2 protein] (PMID 28984087)
- Quercetin inhibits the reaction [Lipopolysaccharides results in increased expression of PTGS2 mRNA] (PMID 22210036, 23735482)
- Quercetin inhibits the reaction [Lipopolysaccharides results in increased expression of PTGS2 protein] (PMID 11500931, 15630180, 22210036)
- Quercetin inhibits the reaction [[Methionine deficiency co-treated with Choline deficiency] results in increased expression of PTGS2 mRNA] (PMID 22915297)
- Quercetin inhibits the reaction [perfluorooctanoic acid results in increased expression of PTGS2 protein] (PMID 26054880)
- [sodium arsenate co-treated with Quercetin] affects the expression of PTH protein (PMID 37797956)
- Quercetin binds to and results in decreased activity of RAF1 protein (PMID 18245498)
- Quercetin inhibits the reaction [Lipopolysaccharides results in increased expression of RASGRP1 mRNA] (PMID 22185406)
- Quercetin inhibits the reaction [Lipopolysaccharides results in decreased expression of RASGRP3 mRNA] (PMID 22185406)
- Quercetin analog inhibits the reaction [Lipopolysaccharides affects the localization of RELA protein] (PMID 20417174)
- [Quercetin co-treated with Oxygen] results in decreased expression of RELA protein (PMID 29432836)
- Quercetin inhibits the reaction [Carbon Tetrachloride affects the localization of RELA protein] (PMID 27601294)
- Quercetin inhibits the reaction [lipopolysaccharide, Escherichia coli O111 B4 affects the localization of RELA protein] (PMID 23353651)
- Quercetin inhibits the reaction [lipopolysaccharide, Escherichia coli O111 B4 results in increased activity of and affects the localization of RELA protein] (PMID 19265175)
- Quercetin inhibits the reaction [Lipopolysaccharides affects the localization of and results in increased activity of RELA protein] (PMID 18274639)
- Quercetin inhibits the reaction [Lipopolysaccharides affects the localization of RELA protein] (PMID 20417174, 20579867)
- Quercetin inhibits the reaction [Lipopolysaccharides results in increased activity of RELA protein] (PMID 16171798, 23735482)
- Quercetin inhibits the reaction [Okadaic Acid results in increased phosphorylation of RELA protein] (PMID 27050422)
- TOLLIP protein affects the reaction [Quercetin inhibits the reaction [lipopolysaccharide, Escherichia coli O111 B4 affects the localization of RELA protein]] (PMID 23353651)
- Quercetin inhibits the reaction [Tetradecanoylphorbol Acetate results in increased phosphorylation of RPS6 protein] (PMID 18245498)
- [Quercetin co-treated with Lipopolysaccharides] results in decreased expression of S100A9 mRNA (PMID 38823456)
- [Quercetin co-treated with Lipopolysaccharides] results in decreased expression of SERPINB9B mRNA (PMID 38823456)
- dorsomorphin inhibits the reaction [Quercetin inhibits the reaction [Lipopolysaccharides results in decreased expression of SIRT1 protein]] (PMID 24465016)
- dorsomorphin inhibits the reaction [Quercetin results in increased expression of SIRT1 protein] (PMID 24465016)
- Quercetin inhibits the reaction [Dietary Fats results in decreased expression of SIRT1 mRNA] (PMID 24025686)
- Quercetin inhibits the reaction [Dietary Fats results in decreased expression of SIRT1 protein] (PMID 24025686, 24465016)
- Quercetin inhibits the reaction [Lipopolysaccharides results in decreased expression of SIRT1 protein] (PMID 24465016)
- Quercetin results in increased activity of and results in increased phosphorylation of SIRT1 protein (PMID 34216621)
- Quercetin inhibits the reaction [[Ethanol co-treated with Iron] results in increased expression of SLC11A2 mRNA] (PMID 24569067)
- Quercetin inhibits the reaction [[Ethanol co-treated with Iron] results in increased expression of SLC11A2 protein] (PMID 24569067)
- Quercetin inhibits the reaction [Ethanol results in increased expression of SLC11A2 mRNA] (PMID 24569067)
- Quercetin inhibits the reaction [Ethanol results in increased expression of SLC11A2 protein] (PMID 24569067)
- Quercetin inhibits the reaction [Iron results in increased expression of SLC11A2 mRNA] (PMID 24569067)
- Quercetin inhibits the reaction [Iron results in increased expression of SLC11A2 protein] (PMID 24569067)
- Quercetin inhibits the reaction [potassium oxonate results in decreased expression of SLC22A1 mRNA] (PMID 21909718)
- Quercetin inhibits the reaction [potassium oxonate results in decreased expression of SLC22A1 protein] (PMID 21909718)
- Quercetin inhibits the reaction [potassium oxonate results in increased expression of SLC22A12 mRNA] (PMID 21909718)
- Quercetin inhibits the reaction [potassium oxonate results in increased expression of SLC22A12 protein] (PMID 21909718)
- Quercetin inhibits the reaction [potassium oxonate results in decreased expression of SLC22A2 mRNA] (PMID 21909718)
- Quercetin inhibits the reaction [potassium oxonate results in decreased expression of SLC22A2 protein] (PMID 21909718)
- Quercetin inhibits the reaction [potassium oxonate results in decreased expression of SLC22A4 mRNA] (PMID 21909718)
- Quercetin inhibits the reaction [potassium oxonate results in decreased expression of SLC22A4 protein] (PMID 21909718)
- Quercetin inhibits the reaction [potassium oxonate results in decreased expression of SLC22A5 mRNA] (PMID 21909718)
- Quercetin inhibits the reaction [potassium oxonate results in decreased expression of SLC22A5 protein] (PMID 21909718)
- Quercetin inhibits the reaction [potassium oxonate results in decreased expression of SLC22A6 mRNA] (PMID 21909718)
- Quercetin inhibits the reaction [potassium oxonate results in decreased expression of SLC22A6 protein] (PMID 21909718)
- Quercetin inhibits the reaction [[Methionine deficiency co-treated with Choline deficiency] results in decreased expression of SLC27A5 mRNA] (PMID 25712622)
- Quercetin inhibits the reaction [Alloxan results in decreased expression of SLC2A4 protein] (PMID 24946265)
- Quercetin inhibits the reaction [Dietary Fats results in decreased expression of SLC2A4 mRNA] (PMID 24465016)
- Quercetin inhibits the reaction [potassium oxonate results in increased expression of SLC2A9 mRNA] (PMID 21909718)
- Quercetin inhibits the reaction [potassium oxonate results in increased expression of SLC2A9 protein] (PMID 21909718)
- [sodium arsenate co-treated with Quercetin] affects the expression of SLC34A2 mRNA (PMID 37797956)
- Quercetin inhibits the reaction [[Ethanol co-treated with Iron] results in increased expression of SLC39A14 mRNA] (PMID 24569067)
- Quercetin inhibits the reaction [[Ethanol co-treated with Iron] results in increased expression of SLC39A14 protein] (PMID 24569067)
- Quercetin inhibits the reaction [Ethanol results in increased expression of SLC39A14 mRNA] (PMID 24569067)
- Quercetin inhibits the reaction [Ethanol results in increased expression of SLC39A14 protein] (PMID 24569067)
- Quercetin inhibits the reaction [Iron results in increased expression of SLC39A14 mRNA] (PMID 24569067)
- Quercetin inhibits the reaction [Iron results in increased expression of SLC39A14 protein] (PMID 24569067)
- Quercetin promotes the reaction [TGFB1 protein results in increased phosphorylation of SMAD2 protein] (PMID 21216973)
- Quercetin inhibits the reaction [[Methionine deficiency co-treated with Choline deficiency] results in increased expression of SMAD3 mRNA] (PMID 22915297)
- Quercetin promotes the reaction [TGFB1 protein results in increased phosphorylation of SMAD3 protein] (PMID 21216973)
- Quercetin affects the reaction [Ethanol affects the localization of SMAD4 protein] (PMID 24746831)
- Quercetin inhibits the reaction [Ethanol results in decreased expression of SMAD4 mRNA] (PMID 24746831)
- Quercetin inhibits the reaction [Ethanol results in decreased expression of SMAD4 protein] (PMID 24746831)
- Quercetin inhibits the reaction [Iron Carbonyl Compounds results in increased expression of SMAD4 protein] (PMID 24746831)
- Quercetin inhibits the reaction [[Methionine deficiency co-treated with Choline deficiency] results in increased expression of SMAD7 mRNA] (PMID 22915297)
- Quercetin inhibits the reaction [Lipopolysaccharides results in increased expression of SOCS3 mRNA] (PMID 22185406)
- Quercetin inhibits the reaction [[Methionine deficiency co-treated with Choline deficiency] results in increased expression of SOCS3 mRNA] (PMID 25712622)
- Quercetin inhibits the reaction [Carbon Tetrachloride results in decreased activity of SOD1 protein] (PMID 22902988)
- Quercetin inhibits the reaction [Chloroquine results in decreased expression of SOD1 mRNA] (PMID 23607047)
- Quercetin inhibits the reaction [Streptozocin results in decreased expression of SOD1 protein] (PMID 26887929)
- [Quercetin co-treated with Benzo(a)pyrene] results in increased expression of SOD2 mRNA (PMID 28533128)
- [Quercetin co-treated with Dietary Fats] results in decreased expression of SOD2 mRNA (PMID 27260466)
- Quercetin inhibits the reaction [Calcium Chloride results in increased activity of SOD2 protein] (PMID 24337353)
- Quercetin inhibits the reaction [Streptozocin results in decreased expression of SOD2 protein] (PMID 26887929)
- [Quercetin co-treated with Dietary Fats] affects the expression of SPON2 mRNA (PMID 23359794)
- Quercetin inhibits the reaction [[Methionine deficiency co-treated with Choline deficiency] results in increased expression of SPP1 mRNA] (PMID 25712622)
- Quercetin inhibits the reaction [Lipopolysaccharides results in increased activity of and results in increased phosphorylation of SRC protein] (PMID 23735482)
- Quercetin inhibits the reaction [[Dietary Fats co-treated with Dietary Sucrose] results in increased expression of SREBF1 mRNA] (PMID 21462320)
- Quercetin inhibits the reaction [Dietary Fats results in increased expression of SREBF1 mRNA] (PMID 24025686)
- Egtazic Acid inhibits the reaction [Quercetin results in increased expression of STAR mRNA] (PMID 17332522)
- Quercetin promotes the reaction [Cyclic AMP results in increased expression of STAR mRNA] (PMID 28668616)
- Vanadates inhibits the reaction [Quercetin results in increased expression of STAR mRNA] (PMID 17332522)
- Quercetin inhibits the reaction [Lipopolysaccharides affects the localization of and results in increased activity of STAT1 protein alternative form] (PMID 18274639)
- Quercetin inhibits the reaction [Lipopolysaccharides results in increased phosphorylation of STAT1 protein] (PMID 24040572)
- Quercetin inhibits the reaction [nickel sulfate results in increased phosphorylation of STAT1 protein] (PMID 25957741)
- [Quercetin co-treated with Lipopolysaccharides] results in decreased expression of STAT4 mRNA (PMID 38823456)
- Quercetin inhibits the reaction [Lipopolysaccharides results in increased phosphorylation of STAT4 protein] (PMID 38823456)
- Quercetin inhibits the reaction [Lipopolysaccharides results in decreased phosphorylation of STK11 protein] (PMID 24465016)
- Quercetin inhibits the reaction [Lipopolysaccharides results in increased activity of and results in increased phosphorylation of SYK protein] (PMID 23735482)
- Quercetin inhibits the reaction [Ovalbumin results in increased expression of TAC1 protein] (PMID 31672514)
- [Dietary Fats co-treated with Quercetin] affects the expression of TFRC mRNA (PMID 25047408)
- Quercetin inhibits the reaction [Ethanol results in increased expression of TFRC mRNA] (PMID 24569067)
- Quercetin inhibits the reaction [[Iron co-treated with Ethanol] results in increased expression of TFRC mRNA] (PMID 24569067)
- Quercetin inhibits the reaction [Iron results in increased expression of TFRC mRNA] (PMID 24569067)
- Quercetin inhibits the reaction [Carbon Tetrachloride results in increased expression of TGFB1 protein] (PMID 22902988)
- Quercetin inhibits the reaction [[Methionine deficiency co-treated with Choline deficiency] results in increased expression of TGFB2 mRNA] (PMID 22915297)
- [TGM2 protein affects the susceptibility to Warfarin] which affects the susceptibility to Quercetin (PMID 23117658)
- Quercetin inhibits the reaction [Dietary Fats results in increased expression of THRA mRNA] (PMID 27260466)
- Quercetin inhibits the reaction [Calcium Chloride results in decreased expression of TIMP1 mRNA] (PMID 22728078)
- Quercetin inhibits the reaction [[Methionine deficiency co-treated with Choline deficiency] results in increased expression of TIMP1 mRNA] (PMID 22915297)
- Quercetin inhibits the reaction [Cisplatin results in decreased expression of TJP1 protein] (PMID 38490643)
- Quercetin inhibits the reaction [Carbon Tetrachloride results in increased expression of TLR2 mRNA] (PMID 27601294)
- Quercetin inhibits the reaction [Carbon Tetrachloride results in increased expression of TLR2 protein] (PMID 26218279, 27601294)
- Quercetin analog inhibits the reaction [Indomethacin results in increased expression of TLR4 protein] (PMID 38447874)
- Quercetin inhibits the reaction [Carbon Tetrachloride results in increased expression of TLR4 mRNA] (PMID 27601294)
- Quercetin inhibits the reaction [Carbon Tetrachloride results in increased expression of TLR4 protein] (PMID 26218279, 27601294)
- Quercetin inhibits the reaction [Dietary Fats results in increased expression of TLR4 mRNA] (PMID 25614714)
- Quercetin inhibits the reaction [[Methionine deficiency co-treated with Choline deficiency] results in increased expression of TLR4 protein] (PMID 22915297)
- Quercetin inhibits the reaction [Palmitic Acid results in increased expression of TLR4 mRNA] (PMID 25614714)
- Quercetin inhibits the reaction [TLR7 protein results in increased expression of TNF] (PMID 26329008)
- Quercetin inhibits the reaction [TLR7 protein results in increased expression of TNF mRNA] (PMID 26329008)
- tin protoporphyrin IX inhibits the reaction [Quercetin inhibits the reaction [TLR7 protein results in increased expression of TNF mRNA]] (PMID 26329008)
- erastin inhibits the reaction [Quercetin inhibits the reaction [ochratoxin A results in increased expression of TNF mRNA]] (PMID 39053875)
- erastin inhibits the reaction [Quercetin inhibits the reaction [ochratoxin A results in increased expression of TNF protein]] (PMID 39053875)
- Lipopolysaccharides inhibits the reaction [Quercetin results in increased expression of TNF] (PMID 21356098)
- [Quercetin co-treated with Lipopolysaccharides] results in decreased expression of TNF mRNA (PMID 38823456)
- [Quercetin co-treated with Lipopolysaccharides] results in decreased expression of TNF protein (PMID 38823456)
- Quercetin inhibits the reaction [1-Methyl-4-phenylpyridinium results in increased expression of TNF mRNA] (PMID 22919443)
- Quercetin inhibits the reaction [1-Methyl-4-phenylpyridinium results in increased expression of TNF protein] (PMID 22919443)
- Quercetin inhibits the reaction [Benzo(a)pyrene results in increased expression of TNF mRNA] (PMID 28533128)
- Quercetin inhibits the reaction [Calcium Chloride results in increased expression of TNF protein] (PMID 22728078)
- Quercetin inhibits the reaction [Carbon Tetrachloride results in increased expression of TNF protein] (PMID 22902988)
- Quercetin inhibits the reaction [[Dietary Fats co-treated with Dietary Sucrose] results in increased expression of TNF protein] (PMID 21462320)
- Quercetin inhibits the reaction [Dietary Fats results in increased expression of TNF mRNA] (PMID 24465016, 25614714)
- Quercetin inhibits the reaction [Dietary Fats results in increased expression of TNF protein] (PMID 24465016, 25614714)
- Quercetin inhibits the reaction [Klebsiella O3 lipopolysaccharide results in increased expression of TNF mRNA] (PMID 25413579)
- Quercetin inhibits the reaction [Klebsiella O3 lipopolysaccharide results in increased expression of TNF protein] (PMID 25413579)
- Quercetin inhibits the reaction [lipopolysaccharide, E. coli O26-B6 results in increased expression of TNF protein] (PMID 11123379)
- Quercetin inhibits the reaction [lipopolysaccharide, E coli O55-B5 results in increased secretion of TNF protein] (PMID 27257013)
- Quercetin inhibits the reaction [lipopolysaccharide, Escherichia coli O111 B4 results in increased expression of TNF mRNA] (PMID 19265175)
- Quercetin inhibits the reaction [lipopolysaccharide, Escherichia coli O111 B4 results in increased expression of TNF protein] (PMID 23353651)
- Quercetin inhibits the reaction [lipopolysaccharide, Escherichia coli O111 B4 results in increased secretion of TNF protein] (PMID 19265175)
- Quercetin inhibits the reaction [[Lipopolysaccharides co-treated with Thioglycolates] results in increased expression of TNF mRNA] (PMID 22698256)
- Quercetin inhibits the reaction [Lipopolysaccharides results in increased expression of TNF mRNA] (PMID 11543732, 12619901, 18809656)
- Quercetin inhibits the reaction [Lipopolysaccharides results in increased expression of TNF protein] (PMID 11543732, 18720166, 18809656)
- Quercetin inhibits the reaction [Lipopolysaccharides results in increased secretion of TNF protein] (PMID 10086329, 15630180, 16934226)
- Quercetin inhibits the reaction [[Methionine deficiency co-treated with Choline deficiency] results in increased expression of TNF mRNA] (PMID 22915297, 25712622)
- Quercetin inhibits the reaction [nickel sulfate results in increased expression of TNF protein] (PMID 25957741)
- Quercetin inhibits the reaction [ochratoxin A results in increased expression of TNF mRNA] (PMID 39053875)
- Quercetin inhibits the reaction [ochratoxin A results in increased expression of TNF protein] (PMID 39053875)
- Quercetin inhibits the reaction [Okadaic Acid results in increased expression of TNF protein] (PMID 10757128)
- Quercetin inhibits the reaction [Ovalbumin results in increased expression of TNF mRNA] (PMID 31672514)
- Quercetin inhibits the reaction [Ovalbumin results in increased expression of TNF protein] (PMID 31672514)
- Quercetin inhibits the reaction [Ovalbumin results in increased secretion of TNF protein] (PMID 31672514)
- Quercetin inhibits the reaction [Palmitic Acid results in increased expression of TNF mRNA] (PMID 25614714)
- Quercetin inhibits the reaction [Palmitic Acid results in increased expression of TNF protein] (PMID 25614714)
- Quercetin inhibits the reaction [TNF protein results in increased abundance of Nitric Oxide] (PMID 23439570)
- Quercetin inhibits the reaction [Vitamin E deficiency results in increased expression of TNF mRNA] (PMID 19735175)
- tin protoporphyrin IX inhibits the reaction [Quercetin inhibits the reaction [Klebsiella O3 lipopolysaccharide results in increased expression of TNF mRNA]] (PMID 25413579)
- tin protoporphyrin IX inhibits the reaction [Quercetin inhibits the reaction [Klebsiella O3 lipopolysaccharide results in increased expression of TNF protein]] (PMID 25413579)
- TOLLIP protein affects the reaction [Quercetin inhibits the reaction [lipopolysaccharide, Escherichia coli O111 B4 results in increased expression of TNF protein]] (PMID 23353651)
- Quercetin inhibits the reaction [TNFSF11 protein results in increased expression of TNFRSF11A mRNA] (PMID 16434028)
- Quercetin inhibits the reaction [Hydrogen Peroxide results in increased expression of TNFRSF1A protein] (PMID 27494022)
- Quercetin results in decreased expression of and affects the localization of TNFRSF1A protein (PMID 26076811)
- Quercetin inhibits the reaction [Dietary Fats results in increased expression of TNFRSF9 mRNA] (PMID 25614714)
- Quercetin inhibits the reaction [Palmitic Acid results in increased expression of TNFRSF9 mRNA] (PMID 25614714)
- Quercetin inhibits the reaction [Lipopolysaccharides results in decreased expression of TNP1 mRNA] (PMID 22185406)
- Quercetin inhibits the reaction [Lipopolysaccharides results in increased expression of TRAF1 mRNA] (PMID 22185406)
- Quercetin inhibits the reaction [Dietary Fats results in increased expression of TRIM63 mRNA] (PMID 25614714)
- Quercetin inhibits the reaction [Dietary Fats results in increased expression of TRIM63 protein] (PMID 25614714)
- Quercetin inhibits the reaction [Palmitic Acid results in increased expression of TRIM63 mRNA] (PMID 25614714)
- Quercetin inhibits the reaction [Palmitic Acid results in increased expression of TRIM63 protein] (PMID 25614714)
- [Curcumin co-treated with Quercetin] inhibits the reaction [Benzo(a)pyrene results in decreased acetylation of TRP53 protein] (PMID 28681665)
- [Curcumin co-treated with Quercetin] inhibits the reaction [Benzo(a)pyrene results in increased phosphorylation of TRP53 protein] (PMID 28681665)
- Quercetin inhibits the reaction [Benzo(a)pyrene results in decreased acetylation of TRP53 protein] (PMID 28681665)
- Quercetin inhibits the reaction [Diethylnitrosamine results in decreased expression of TRP53 mRNA] (PMID 34726822)
- Quercetin inhibits the reaction [Diethylnitrosamine results in decreased expression of TRP53 protein] (PMID 34726822)
- TRPM7 protein results in increased susceptibility to Quercetin (PMID 24647664)
- [sodium arsenate co-treated with Quercetin] affects the expression of TRPV6 mRNA (PMID 37797956)
